Candidate Homo sapiens genes, from OCR of the figure and alias matching: NOX5, NOX1, NCF2, CYBA, CYBB, NOX4, NCF4, DUOX2, NCF1, NOX3, DUOX1, RAC1

Caption: Overview of key metabolic pathways in neutrophils. Glycolysis is a major metabolic pathway in neutrophil cytosol, which converts glucose to pyruvate through a series of enzymes and reaction. In the absence of oxygen through anaerobic glycolysis, pyruvate gets reduce to lactate, and secreted out. While in the presence of oxygen, pyruvate participates in TCA cycle by its conversion to acetyl-coenzyme A (acetyl Co A) that provides reducing energy intermediates NADH and FADH2 which trough ETC generate ATPs. Neutrophils also utilize additional pentose-phosphate pathway (PPP) by using glucose-6-phosphate, an intermediate of the glycolytic pathway, as an entry point and using oxidative and non-oxidative phases produce NADPH and riboses that subsequently generate nucleotides. NADPH is critical as key NADPH oxidase dependent ROS generation in neutrophils and also regulates redox signaling. Depending on glucose abundance, glycogen stores get enriched in neutrophils that on-demand provides glucose based glycolytic intermediate supply. TCA cycle intermediate citrate through fatty acid synthesis (FAS) can lead to the generation of free fatty acid, while these endogenous FFA or transported from the extracellular environment through FAO pathway yields acetyl-CoA that fuels TCA cycle and produce significantly more energy in form of ATPs. Glutamine through glutaminolysis produces α-ketoglutarate and thus supports the TCA cycle. In addition, neutrophils also utilize glycerol-3- phosphate shuttle to generate NAD+ from NADH and helps in maintaining mitochondrial membrane potential. ATP, adenosine triphosphate; ETC, electron transport chain; FAO, fatty acid oxidation; NADPH, the reduced form of nicotinamide adenine dinucleotide phosphate; ROS, reactive oxygen species.
Paper: Metabolic Insight of Neutrophils in Health and Disease. Sachin Kumar, et al. Front Immunol. 2019;10:2099. PMC6764236, Figure 1
Pathway figure: Key metabolic pathways in neutrophils
